Capzb
Organism: Mus musculus
Protein name: F-actin-capping protein subunit beta

Ligands in cell-cell communication lists:
- F2 (Prothrombin): listed by Ding 2016